Ortholog: HCMV immediate-early protein 1
KEGG ortholog K22774
Symbol: UL123

[Pathways]
  Human cytomegalovirus infection (map05163)

[Networks]
  Human cytomegalovirus (HCMV) (nt06167)
  TNF signaling (nt06516)
  HCMV IE1-72/IE2-86 to PI3K signaling pathway (N00387)
  HCMV IE1-72 to transcription (N00389)
  HCMV IE1-72 to cell cycle G1/S (N00423)

[Functional classification]
  KEGG Orthology (KO) > Brite Hierarchies > Viral protein families > Viral proteins
  Viral proteins > dsDNA viruses > Human cytomegalovirus (Human herpesvirus 5)

[References]
  Yang CQ et al. Natural antisense transcripts of UL123 packaged in human cytomegalovirus virions. Arch Virol 159:147-51 (2014) doi:10.1007/s00705-013-1793-5
